MNXR129475: cysteine-S-conjugate beta-lyase

Reaction: 1,1,2,2-Tetrafluoroethanethiol (MNXM165402) + pyruvate (MNXM23) + NH4(+) (MNXM729302) = S-(1,1,2,2-Tetrafluoroethyl)-L-cysteine (MNXM169029) + H2O (WATER)
Not balanced or not checked.
EC numbers: 4.4.1.13 (cysteine-S-conjugate beta-lyase)

The same reaction in each source database:
- SABIO-RK 10141: H2O + S-(1,1,2,2-Tetrafluoroethyl)-L-cysteine = Pyruvate + NH3 + 1,1,2,2-Tetrafluoroethanethiol
